MNXR151700: cytochrome c apocytochrome-c-lyase

Reaction: 2 H(+) (MNXM1) + Apocytochrome c (MNXM2100) + heme b (MNXM249) = Cytochrome c (MNXM731958)
Mass and charge balanced.
Compounds:
- H(+) (MNXM1; mnx:PROTON), H, charge 1, SMILES [H+]
- Apocytochrome c (MNXM2100; keggC:C02248), C8H12N4O4S2*4, charge 0, SMILES [*]NC(=O)[C@H](CS)NC([*])=O.[*]NC(=O)[C@H](CS)NC([*])=O
- heme b (MNXM249; chebi:60344), C34H30FeN4O4, charge -2, SMILES C=CC1=C(C)C2=CC3=C(C=C)C(C)=C4C=C5C(C)=C(CCC(=O)[O-])C6=[N+]5[Fe-2]5(N7C(=CC1=[N+]25)C(C)=C(CCC(=O)[O-])C7=C6)N43
- Cytochrome c (MNXM731958; keggC:C00524), C42H44FeN8O8S2*4, charge 0, SMILES [*]NC(=O)[C@H](CSC(C)C1=C(C)/C2=C/C3=C(C(C)SC[C@H](NC([*])=O)C(=O)N[*])C(C)=C4/C=C5\N=C(/C=C6C(/CCC(=O)O)=C(C)/C(=C/C1=N2)N/6[Fe]N43)C(CCC(=O)O)=C5C)NC([*])=O
EC numbers: 4.4.1.17 (holocytochrome-c synthase)

The same reaction in each source database:
- KEGG R02480 (cytochrome c apocytochrome-c-lyase): Cytochrome c <=> Apocytochrome c + Heme
